Methanogenesis from dimethylamine: steps and enzymes across species

Class: One-carbon metabolism. Curated in 5 organisms.

Members:
- Dimethylamine methyltransferase MtbB1 (EC 2.1.1.249), 4 proteins: Co(I)-[dimethylamine-specific corrinoid protein] + dimethylamine + H(+) = methyl-Co(III)-[dimethylamine-specific corrinoid protein] + methylamine
- Dimethylamine methyltransferase MtbB2 (EC 2.1.1.249), 4 proteins: Co(I)-[dimethylamine-specific corrinoid protein] + dimethylamine + H(+) = methyl-Co(III)-[dimethylamine-specific corrinoid protein] + methylamine
- Dimethylamine methyltransferase MtbB3 (EC 2.1.1.249), 3 proteins: Co(I)-[dimethylamine-specific corrinoid protein] + dimethylamine + H(+) = methyl-Co(III)-[dimethylamine-specific corrinoid protein] + methylamine
- Dimethylamine corrinoid protein 1, 2 proteins
- Dimethylamine corrinoid protein 2, 2 proteins
- Dimethylamine corrinoid protein 3, 2 proteins
- Dimethylamine corrinoid protein, 2 proteins
- [Co(II) methylated amine-specific corrinoid protein] reductase (EC 1.16.99.1), 1 protein: 2 Co(II)-[methylamine-specific corrinoid protein] + AH2 + ATP + H2O = 2 Co(I)-[methylamine-specific corrinoid protein] + A + ADP + phosphate + 3 H(+); 2 Co(II)-[dimethylamine-specific corrinoid protein] + AH2 + ATP + H2O = 2 Co(I)-[dimethylamine-specific corrinoid protein] + A + ADP + phosphate + 3 H(+); 2 Co(II)-[trimethylamine-specific corrinoid protein] + AH2 + ATP + H2O = 2 Co(I)-[trimethylamine-specific corrinoid protein] + A + ADP + phosphate + 3 H(+)
